Reaction: H+ + NADPH + 17alpha-Hydroxypregnenolone <-> NADP+ + 3beta-Hydroxyandrost-5-en-17-one (SABIO-RK)

Homo sapiens: steroid 17alpha-monooxygenase (EC 1.14.14.19), CYP17A1 (P05093). Source: Xenopus laevis CYP17 regulates androgen biosynthesis independent of the cofactor cytochrome b5 (PMID 15640159).
  - 17alpha-Hydroxypregnenolone + NADPH => 3beta-Hydroxyandrost-5-en-17-one + NADP+; rate law Michaelis-Menten; recombinant; pH 7.4, 22 °C; concentration(17alpha-Hydroxypregnenolone) 3e-08 to 1e-06 M, kcat 0.001333 ± 0.0001667 s^-1, Km(17alpha-Hydroxypregnenolone) 2.69e-07 ± 7.5e-08 M, concentration(unknown compound) 1.74e-08 M, concentration(NADPH) 0.001 M
  - NADPH + 17alpha-Hydroxypregnenolone => NADP+ + 3beta-Hydroxyandrost-5-en-17-one; cofactor Cytochrome b5; rate law Michaelis-Menten; recombinant; pH 7.4, 22 °C; concentration(17alpha-Hydroxypregnenolone) 3e-08 to 1e-06 M, concentration(Cytochrome b5) 1.5e-07 M, concentration(NADPH) 0.001 M, concentration(unknown compound) 1.74e-08 M, Km(17alpha-Hydroxypregnenolone) 3.38e-07 ± 3.8e-08 M, kcat 0.01133 ± 0.0008333 s^-1
  - 17alpha-Hydroxypregnenolone + NADPH => 3beta-Hydroxyandrost-5-en-17-one + NADP+; cofactor Cytochrome b5; rate law Michaelis-Menten; recombinant; pH 7.4, 22 °C; kcat 0.01033 ± 0.001167 s^-1, concentration(unknown compound) 1.74e-08 M, Km(17alpha-Hydroxypregnenolone) 3.12e-07 ± 6.5e-08 M, concentration(NADPH) 0.001 M, concentration(Cytochrome b5) 1.5e-07 M, concentration(17alpha-Hydroxypregnenolone) 3e-08 to 1e-06 M
  - 17alpha-Hydroxypregnenolone + NADPH => NADP+ + 3beta-Hydroxyandrost-5-en-17-one; cofactor Cytochrome b5; rate law Michaelis-Menten; recombinant; pH 7.4, 22 °C; concentration(unknown compound) 1.74e-08 M, concentration(NADPH) 0.001 M, concentration(Cytochrome b5) 1.5e-07 M, Km(17alpha-Hydroxypregnenolone) 2.57e-07 ± 9e-09 M, concentration(17alpha-Hydroxypregnenolone) 3e-08 to 1e-06 M, kcat 0.006667 ± 0.0001667 s^-1
  - NADPH + 17alpha-Hydroxypregnenolone => NADP+ + 3beta-Hydroxyandrost-5-en-17-one; cofactor Cytochrome b5; rate law Michaelis-Menten; recombinant; pH 7.4, 22 °C; concentration(Cytochrome b5) 1.5e-07 M, kcat 0.001833 ± 0.0001667 s^-1, concentration(17alpha-Hydroxypregnenolone) 3e-08 to 1e-06 M, concentration(unknown compound) 1.74e-08 M, Km(17alpha-Hydroxypregnenolone) 3.78e-07 ± 4.6e-08 M, concentration(NADPH) 0.001 M